Relations of Homo sapiens HMGCLL1 in HumanCyc, through Pathway Commons
These relations were computed from reaction records, so a cited paper may support only one of the underlying steps.

HMGCLL1 catalyses a step that precedes the step catalysed by AACS [PMID 7061490, 12623130, 20102333, 22847177, 22865860, 23396451]; AANAT [PMID 8661026, 10722724, 13084583, 22847177, 22865860]; ACAA1 [PMID 22865860]; ACACA [PMID 7732023, 9099716, 10677481, 16854592, 17223360, 18455495 and 8 more]; ACACB [PMID 20952656, 22865860]; ACOT12 [PMID 22865860]; CHAT [PMID 1339386, 22847177, 22865860]; CLYBL [PMID 22865860, 24334609]; CRAT [PMID 12526798, 22865860]; DLAT [PMID 2198287, 22865860]; GCAT [PMID 22865860]; GNPNAT1 [PMID 18675810, 22847177, 22865860]; HGSNAT [PMID 17397050, 18024218, 19823584, 20583299, 22847177, 22865860]; LPCAT1 [PMID 22865860]; LPCAT2 [PMID 22865860]; LRAT [PMID 22865860]; NAA20 [PMID 18570629, 22865860]; NAA25 [PMID 18570629, 22865860]; NAGS [PMID 7126172, 22865860]; NAT1 [PMID 9024171, 19842618, 22847177, 22865860]; NAT2 [PMID 9024171, 19842618, 22847177, 22865860]; NAT8 [PMID 22865860]; OXCT1 [PMID 6016620, 22865860]; SAT1 [PMID 1985966, 7873553, 8360194, 15784477, 22847177, 22865860]; SAT2 [PMID 22865860].
HMGCLL1 catalyses a step that precedes the step catalysed by SLC33A1 [PMID 9096318, 19061983, 22243965, 22847177, 22865860].